MNXR158370: Sphingosine N-Acyltransferase

Reaction: Acyl Coenzyme A-Ld-Sm-Pool (MNXM1092073) + sphinganine (MNXM733692) = Dihydroceramide (homo sapiens) (MNXM1108385) + CoA (MNXM727276)
Not balanced or not checked.
Compounds:
- Acyl Coenzyme A-Ld-Sm-Pool (MNXM1092073; biggM:HC02048)
- sphinganine (MNXM733692; chebi:57817), C18H40NO2, charge 1, SMILES CCCCCCCCCCCCCCC[C@@H](O)[C@@H]([NH3+])CO
- Dihydroceramide (homo sapiens) (MNXM1108385; biggM:dhcrm_hs), C19H38NO3*, charge 0, SMILES [*]C(=O)N[C@@H](CO)[C@H](O)CCCCCCCCCCCCCCC
- CoA (MNXM727276; chebi:57287), C21H32N7O16P3S, charge -4, SMILES CC(C)(COP(=O)([O-])OP(=O)([O-])OC[C@H]1O[C@@H](N2C=NC3=C2N=CN=C3N)[C@H](O)[C@@H]1OP(=O)([O-])[O-])[C@@H](O)C(=O)NCCC(=O)NCCS

The same reaction in each source database:
- BiGG HMR_0750 (Sphingosine N-Acyltransferase): Coenzyme A + H+ + Dihydroceramide (homo sapiens) = Sphinganine C18H40NO2 + Acyl Coenzyme A-Ld-Sm-Pool
